# D-Prephenyllactate
KEGG compound C00994

Properties
  Formula: C13H14O8
  Exact mass: 298.0689
  Mol weight: 298.2455

Cross-references
  PubChem: 4240
  ChEBI: 27441
  NIKKAJI: J2.731.062A
